Organism: Burkholderia orbicola (strain AU 1054)

Sub-pathway: 1-deoxy-D-xylulose 5-phosphate from D-glyceraldehyde 3-phosphate and pyruvate
Step 1 of 1: 1-deoxy-D-xylulose-5-phosphate synthase, gene dxs (Bcen_4486), UniProt Q1BLY7, EC 2.2.1.7
  D-glyceraldehyde 3-phosphate + pyruvate + H(+) = 1-deoxy-D-xylulose 5-phosphate + CO2 [RHEA:12605]
  Cofactors: Mg(2+), thiamine diphosphate
  Evidence for the pathway: by sequence model

Pathway: 1-deoxy-D-xylulose 5-phosphate biosynthesis (metabolic intermediate biosynthesis) in Burkholderia orbicola (strain AU 1054).
